Diaminopimelate decarboxylase (lysA, PA5277); also called DAP decarboxylase

Organism: Pseudomonas aeruginosa PAO1
General function: Involved in catalytic activity
Specific function: Meso-2,6-diaminoheptanedioate = L-lysine + CO(2)

Reactions:
meso-diaminopimelate + H+ => CO2 + L-lysine

Metabolites:
Carbon dioxide; Diaminopimelic acid; Hydrogen ion; L-Lysine; Meso-2,6-Diaminoheptanedioate

Gene Ontology:
Function: carbon-carbon lyase activity; carboxy-lyase activity; catalytic activity; diaminopimelate decarboxylase activity; lyase activity
Process: aspartate family amino acid metabolic process; cellular amino acid and derivative metabolic process; cellular amino acid metabolic process; cellular metabolic process; lysine biosynthetic process; lysine biosynthetic process via diaminopimelate; lysine metabolic process; metabolic process